MNXR104382: O succinylhomoserine lyase H2S

Reaction: L-homocysteine (MNXM123) + succinate (MNXM25) = hydrogen sulfide (MNXM1366460) + O-succinyl-L-homoserine (MNXM820)
Mass and charge balanced.
Compounds:
- L-homocysteine (MNXM123; chebi:58199), C4H9NO2S, charge 0, SMILES [NH3+][C@@H](CCS)C(=O)[O-]
- succinate (MNXM25; chebi:30031), C4H4O4, charge -2, SMILES O=C([O-])CCC(=O)[O-]
- hydrogen sulfide (MNXM1366460; chebi:29919), HS, charge -1, SMILES [H][S-]
- O-succinyl-L-homoserine (MNXM820; chebi:57661), C8H12NO6, charge -1, SMILES [NH3+][C@@H](CCOC(=O)CCC(=O)[O-])C(=O)[O-]
EC numbers: 2.5.1.-; 2.5.1.48 (cystathionine gamma-synthase)

The same reaction in each source database:
- BiGG SHSL2 (O succinylhomoserine lyase H2S): L-Homocysteine + Succinate = Hydrogen sulfide + O-Succinyl-L-homoserine
- BiGG SHSL2h (O-succinyl-L-homoserine succinate-lyase (adding hydrogen sulfide)): L-Homocysteine + Succinate = Hydrogen sulfide + O-Succinyl-L-homoserine
- BiGG SHSL2r (O-succinylhomoserine lyase (H2S)): H+ + L-Homocysteine + Succinate = Hydrogen sulfide + O-Succinyl-L-homoserine
- KEGG R01288 (O4-succinyl-L-homoserine:hydrogen sulfide S-(3-amino-3-carboxypropyl)transferase; O-succinyl-L-homoserine succinate-lyase (adding hydrogen sulfide)): O-Succinyl-L-homoserine + Hydrogen sulfide <=> L-Homocysteine + Succinate
- MetaCyc RXN-9384: O-succinyl-L-homoserine + hydrogen sulfide <=> H+ + L-homocysteine + succinate
- Rhea 27826: O-succinyl-L-homoserine + hydrogen sulfide = L-homocysteine + succinate
- ModelSEED rxn05957 (O4-succinyl-L-homoserine:hydrogen sulfide S-(3-amino-3-carboxypropyl)transferase; O-succinyl-L-homoserine succinate-lyase (adding hydrogen sulfide); O-succinylhomoserine lyase (H2S); O-succinylhomoserinelyase-H2S; O4-succinyl-L-homoserine:hydrogen sulfide; R01288): H2S + O-Succinyl-L-homoserine = Succinate + Homocysteine
- ModelSEED rxn33354 (O4-succinyl-L-homoserine:hydrogen sulfide; O-succinyl-L-homoserine succinate-lyase (adding hydrogen sulfide); O-succinylhomoserine lyase (H2S); O-succinylhomoserinelyase-H2S; O4-succinyl-L-homoserine:hydrogen sulfide S-(3-amino-3-carboxypropyl)transferase; rxn639_p): H2S + O-Succinyl-L-homoserine = Succinate + Homocysteine
- VMH SHSL2: Hydrogen sulfide + O-Succinyl-L-homoserine => h + L-homocysteine + Succinate
